Caption: The respiratory chain of the thermophilic acetogen T. kivui. Schematic representation of the Ech2 complex and the ATP synthase of the respiratory chain in T. kivui. Exergonic electron transfer from reduced Fd to 2 H+ leads to the translocation of H+ across the cytoplasmic membrane and the electrochemical H+ potential is then the driving force for ATP synthesis. Membrane-bound subunits of Ech2 are colored blue. The electron pathway from the donor to the acceptor is unknown. Cubes, [4Fe-4S] clusters; [Ni-Fe], hydrogenase active site.
Paper: A purified energy-converting hydrogenase from Thermoanaerobacter kivui demonstrates coupled H+-translocation and reduction in vitro. Alexander Katsyv, et al. J Biol Chem. 2022 Aug;298(8):102216. PMC9356269, F5
Pathway figure: Purified energy-converting hydrogenase from Thermoanaerobacter kivui demonstrates coupled H+-translocation and reduction in vitro
